# Glycogen storage disease type 0a
KEGG disease H01950
Also called: Liver glycogen synthase deficiency
Category: Inherited metabolic disorder

Glycogen storage disease type 0a (GSD-0a), also known as liver glycogen synthase deficiency, is an autosomal recessive disorder of glycogen metabolism. GSD-0a is caused by mutations in the GYS2 gene, which encodes liver glycogen synthase. In GSD-0a, the main clinical finding is intolerance to fasting accompanied by hypoglycemia.

## Genes
* GYS2 (glycogen synthase 2)

## Pathways
* Starch and sucrose metabolism (hsa00500)

## Networks
* Glycogen metabolism (nt06017)

## Parent group
* Glycogen storage disease
* Hepatic glycogen storage disease

## Classification
* Human diseases in ICD-11 classification > 05 Endocrine, nutritional or metabolic diseases > Metabolic disorders > Inborn errors of metabolism > 5C51  Inborn errors of carbohydrate metabolism
* Pathway-based classification of diseases > Carbohydrate metabolism > nt06017  Glycogen metabolism

## Cross-references
* ICD-11: 5C51.3
* ICD-10: E74.0
* MeSH: C565485
* OMIM: 240600

## References
* Kollberg G et al. Cardiomyopathy and exercise intolerance in muscle glycogen storage disease 0. N Engl J Med 357:1507-14 (2007) doi:10.1056/NEJMoa066691
* Aynsley-Green A et al. Hepatic glycogen synthetase deficiency. Definition of syndrome from metabolic and enzyme studies on a 9-year-old girl. Arch Dis Child 52:573-9 (1977) PMID:141912
